oryzalexin D and E biosynthesis

Organisms with evidence: Oryza sativa, Oryza sativa
Source: PlantCyc 17.0

Reaction steps:
1. ent-sandaracopimaradiene + a reduced [NADPH-hemoprotein reductase] + dioxygen => 7β-hydroxy-ent-sandaracopimaradiene + an oxidized [NADPH-hemoprotein reductase] + H2O (EC 1.14.14)
   enzyme: ent-sandaracopimardiene 7β-monooxygenase [Oryza sativa], encoded by CYP76M6; activated by (-)-methyl jasmonate; evidence: PMID 22215681, 23795884. Note: The cDNA for a diterpene olefin 9-hydroxylase from Oryza sativa has been codon optimized and N-terminally modified and expressed in E. coli. The cytochrome P450 dependent monooxygenase (CYP67M6) is capable of hydroxylating precursor intermediates potentially involved in oryzalexin D and E biosynthesis. It has been demonstrated that CYP76M6 catalyzed the 6β-hydroxylation of the elusive 9β-stemod-13(17)-ene but more importantly the conversions of ent-sandaracopimaradiene on C7β to generate 7β-hydroxy-ent-sandaracopimaradiene and the C9β-hydroxylation of ent-sandaracopimaradien-3β-ol yielding oryzalexin E. The role of CYP76M6 in oryzalexin D and E biosynthesis was elucidated in more detailed biochemical assays by co-expression with the cytochrome P450 dependent diterpene olefin hydroxylase (CYP701A8) in an modular metabolic engineered system in E. coli. It could be shown that CYP76M6 acts on the 3α-olefin intermediate ent-sandaracopimaradien-3β-ol but in contrast to cytochrome P450 dependent ent-sandaracopimardiene 7β-hydroxylase prefers to target C-9β forming the 3α,9β-diol, i.e. oryzalexin E.
   enzyme: ent-sandaracopimaradiene 7β-hydroxylase [Oryza sativa], encoded by CYP76M8; activated by (-)-methyl jasmonate; evidence: PMID 22215681, 23795884. Note: The cDNA for a diterpene olefin 7-hydroxylase from Oryza sativa has been codon optimized and N-terminally modified and expressed in E. coli. The cytochrome P450 dependent monooxygenase (CYP67M8) is a promiscuous enzyme capable of hydroxylating precursor intermediates potentially involved in phytocassanes biosynthesis, shared reactions, momilactone A biosynthesis and oryzalexin D and E biosynthesis. It has been demonstrated that CYP76M8 catalyzed the 11α-hydroxylation of ent-cassa-12,15-diene to form ent-11β-hydroxycassa-12,15-diene, the 6β-hydroxylation of (-)-9β-pimara-7,15-diene yielding 6β-hydroxy-syn-pimaradiene and the conversions of ent-sandaracopimaradiene and ent-sandaracopimaradien-3β-ol on C7β to generate 7β-hydroxy-ent-sandaracopimaradiene and oryzalexin D, respectively. The involvement of CYP76M8 in the above mentioned diterpene phytoalexin pathways was demonstrated in vivo through RNAi mediated knock-out of CYP76M8 which lead to decreased amounts of phytocassanes and momilactones. The role of CYP76M8 in oryzalexin D and E biosynthesis and the likely reaction sequence was demonstrated in more detailed biochemical assays by co-expression with the cytochrome P450 dependent diterpene olefin hydroxylase (CYP701A8) in an modular metabolic engineered system in E. coli. It could be shown that CYP76M8 prefers the 3α-olefin intermediate ent-sandaracopimaradien-3β-ol which is readily converted to oryzalexin D and has a 33fold higher catalytic efficiency than with ent-sandaracopimaradiene.
2. 7β-hydroxy-ent-sandaracopimaradiene + a reduced [NADPH-hemoprotein reductase] + dioxygen => oryzalexin D + an oxidized [NADPH-hemoprotein reductase] + H2O (EC 1.14.14)
   enzyme: cytochrome P450 dependent 7β-hydroxy-ent-sandaracopimaradiene 3-hydroxylase [Oryza sativa], encoded by KOL4; activated by (-)-methyl jasmonate; evidence: PMID 22247270, 23795884. Note: The cDNA for a diterpene olefin 3-hydroxylase from Oryza sativa has been codon optimized and N-terminally modified and expressed in E. coli. The cytochrome P450 dependent monooxygenase (CYP701A8), also referred to as kauren oxidase-like (KOL4) is part of the kauren oxidase protein (KO) family involved in gibberellin biosynthesis but has undergone a neofunctionalization and shown to function in rice phytoalexin biosynthesis instead. KOL4 is able to hydroxylate ent-sandaracopimaradiene and ent-cassa-12,15-diene to yield the corresponding 3Cα-hydroxylated compounds, i.e. ent-sandaracopimaradien-3β-ol and 3α-hydroxy-ent-cassadiene, respectively. KOL4 also added the 3C(α)-oxy moiety to ent-kaurene yielding 3α-hydroxy-ent-kaurene indicating the deviation from the usual KO catalyzed C19 oxidation. However, the latter compound has no physiological relevance while the former two are potential intermediates in the biosynthesis of oryzalexin and phytocassane phytoalexins. Although CYP701A8 reacts only poorly with 7β-hydroxy-ent-sandaracopimaradiene to form oryzalexin D it cannot ruled out as a possible branch of the biosynthetic route towards oryzalexin D.
3. ent-sandaracopimaradiene + a reduced [NADPH-hemoprotein reductase] + dioxygen => ent-sandaracopimaradien-3β-ol + an oxidized [NADPH-hemoprotein reductase] + H2O (EC 1.14.14.70)
   enzyme: cytochrome P450 dependent ent-sandaracopimaradiene 3-hydroxylase [Oryza sativa], encoded by KOL4; activated by (-)-methyl jasmonate; evidence: PMID 22247270, 23795884. Note: The cDNA for a diterpene olefin 3-hydroxylase from Oryza sativa has been codon optimized and N-terminally modified and expressed in E. coli. The cytochrome P450 dependent monooxygenase (CYP701A8), also referred to as kauren oxidase-like (KOL4) is part of the kauren oxidase protein (KO) family involved in gibberellin biosynthesis but has undergone a neofunctionalization and shown to function in rice phytoalexin biosynthesis instead. KOL4 is able to hydroxylate ent-sandaracopimaradiene and ent-cassa-12,15-diene to yield the corresponding 3Cα-hydroxylated compounds, i.e. ent-sandaracopimaradien-3β-ol and 3α-hydroxy-ent-cassadiene, respectively. KOL4 also added the 3C(α)-oxy moiety to ent-kaurene yielding 3α-hydroxy-ent-kaurene indicating the deviation from the usual KO catalyzed C19 oxidation. However, the latter compound has no physiological relevance while the former two are potential intermediates in the biosynthesis of oryzalexin and phytocassane phytoalexins. Although CYP701A8 reacts only poorly with 7β-hydroxy-ent-sandaracopimaradiene to form oryzalexin D it cannot ruled out as a possible branch of the biosynthetic route towards oryzalexin D.
4. ent-sandaracopimaradien-3β-ol + a reduced [NADPH-hemoprotein reductase] + dioxygen => oryzalexin E + an oxidized [NADPH-hemoprotein reductase] + H2O (EC 1.14.14.122)
   enzyme: 3α-hydroxy-ent-sandaracopimardiene 9β-monooxygenase [Oryza sativa], encoded by CYP76M6; activated by (-)-methyl jasmonate; evidence: PMID 22215681, 23795884. Note: The cDNA for a diterpene olefin 9-hydroxylase from Oryza sativa has been codon optimized and N-terminally modified and expressed in E. coli. The cytochrome P450 dependent monooxygenase (CYP67M6) is capable of hydroxylating precursor intermediates potentially involved in oryzalexin D and E biosynthesis. It has been demonstrated that CYP76M6 catalyzed the 6β-hydroxylation of the elusive 9β-stemod-13(17)-ene but more importantly the conversions of ent-sandaracopimaradiene on C7β to generate 7β-hydroxy-ent-sandaracopimaradiene and the C9β-hydroxylation of ent-sandaracopimaradien-3β-ol yielding oryzalexin E. The role of CYP76M6 in oryzalexin D and E biosynthesis was elucidated in more detailed biochemical assays by co-expression with the cytochrome P450 dependent diterpene olefin hydroxylase (CYP701A8) in an modular metabolic engineered system in E. coli. It could be shown that CYP76M6 acts on the 3α-olefin intermediate ent-sandaracopimaradien-3β-ol but in contrast to cytochrome P450 dependent ent-sandaracopimardiene 7β-hydroxylase prefers to target C-9β forming the 3α,9β-diol, i.e. oryzalexin E.
5. ent-sandaracopimaradien-3β-ol + a reduced [NADPH-hemoprotein reductase] + dioxygen => oryzalexin D + an oxidized [NADPH-hemoprotein reductase] + H2O (EC 1.14.14.123)
   enzyme: 3α-hydroxy-ent-sandaracopimardiene 7β-monooxygenase [Oryza sativa], encoded by CYP76M8; activated by (-)-methyl jasmonate; evidence: PMID 22215681, 23795884. Note: The cDNA for a diterpene olefin 7-hydroxylase from Oryza sativa has been codon optimized and N-terminally modified and expressed in E. coli. The cytochrome P450 dependent monooxygenase (CYP67M8) is a promiscuous enzyme capable of hydroxylating precursor intermediates potentially involved in phytocassanes biosynthesis, shared reactions, momilactone A biosynthesis and oryzalexin D and E biosynthesis. It has been demonstrated that CYP76M8 catalyzed the 11α-hydroxylation of ent-cassa-12,15-diene to form ent-11β-hydroxycassa-12,15-diene, the 6β-hydroxylation of (-)-9β-pimara-7,15-diene yielding 6β-hydroxy-syn-pimaradiene and the conversions of ent-sandaracopimaradiene and ent-sandaracopimaradien-3β-ol on C7β to generate 7β-hydroxy-ent-sandaracopimaradiene and oryzalexin D, respectively. The involvement of CYP76M8 in the above mentioned diterpene phytoalexin pathways was demonstrated in vivo through RNAi mediated knock-out of CYP76M8 which lead to decreased amounts of phytocassanes and momilactones. The role of CYP76M8 in oryzalexin D and E biosynthesis and the likely reaction sequence was demonstrated in more detailed biochemical assays by co-expression with the cytochrome P450 dependent diterpene olefin hydroxylase (CYP701A8) in an modular metabolic engineered system in E. coli. It could be shown that CYP76M8 prefers the 3α-olefin intermediate ent-sandaracopimaradien-3β-ol which is readily converted to oryzalexin D and has a 33fold higher catalytic efficiency than with ent-sandaracopimaradiene.
   follows step 3

Genes (3): CYP76M6, CYP76M8, KOL4

Identifier: PWY-7478
Pathway class: Terpenoid Phytoalexin Biosynthesis
Linked pathways: oryzalexin D -> oryzalexin A, B, and C biosynthesis; ent-sandaracopimaradiene -> diterpene phytoalexins precursors biosynthesis
Expected taxonomic range: Magnoliopsida
References: PMID 23545218, 16956633, 19662496, 20921179, 18216259, 17456599, 20615111, 15341631, 15542489, 17141283, 17480080, 22247270, 23795884, 22215681

Summary:
One of the most important food plants in the world is rice (Orza sativa). It is the staple food for half of the world's population and the principal food crop in the lower-income countries. The plant family Poaceae is considered the main food resource for human diet and three members of that family, i.e. wheat, rice and corn provide 60% of the calories required by humans worldwide. Because of this impact on human society rice has been thoroughly researched, showing that during the process of rice domestication the genome was shaped through numerous artificial and natural selections and introgressions. The two cultivars of Oryza sativa, i.e. indica and japonica are thought to have diverged about 200.000 years ago, before domestication began, and have developed some different traits [PMID 23545218] which also may explain some divergences in the biochemistry of those cultivars [PMID 17456599]. Rice (Oryza sativa) is capable of producing a broad scope of about 15 different types of antimicrobial compounds in response to pathogenic attacks, for instance by the rice blast fungus Magnaporthe oryzae [PMID 16956633, 20615111]. Oryzalexine, like all the other phytoalexins are formed through bicyclyzation of geranylgeranyl diphosphate catalyzed by copalyl/labdadienyl diphosphate synthases (CPS) [PMID 15341631, 15542489] and further rearrangements/cyclization via kaurene synthase like (KSL) proteins (see diterpene phytoalexins precursors biosynthesis) [PMID 17141283]. Oryza sativa has become popular in the emerging theme of genetic clusters [PMID 20921179] which have been reported to be common amongst microbes [PMID 18216259] but are rather rare in plants [PMID 19662496]. The formation of the rice diterpenoid phytoalexins and allelochemicals, including oryzalexine D and E (this pathway) and oryzalexine A, B and C (see oryzalexin A, B, and C biosynthesis) originate from biosynthetic gene clusters on chromosome 2 and 4 [PMID 19662496]. Oryzalexine have been found in rice induced by UV-irradiation and shown to inhibit the spore germination of the blast fungus Pyricularia oryzae. The oryzalexin D and E biosynthesis pathway may proceed via different routes which remain to be verified. Most of the enzymes characterized in rice and involved in the biosynthesis of the various diterpenoid phytoalexins have been codon optimized, N-terminally modified for bacterial expression and introduced to an modular metabolic engineered system in E. coli [PMID 17480080]. The cytochrome P450 dependent diterpene olefin hydroxylase encoded by KOL4 (also referred to as CYP701A8) was shown to hydroxylate the C3α-position of ent-sandaracopimaradiene to form ent-sandaracopimaradien-3β-ol and, but with considerably less efficiency, accept 7β-hydroxy-ent-sandaracopimaradiene forming oryzalexin D in the process [PMID 22247270, 23795884]. The intermediate ent-sandaracopimaradien-3β-ol is substrate for two cytochrome P450 dependent monooxygenases which either hydroxylate at the C9β-position to form oryzalexin E or catalyze the hydroxylation of the C7β-position yielding oryzalexin D. The former reaction is carried out by cytochrome P450 dependent ent-sandaracopimardiene 9β-hydroxylase and the latter by cytochrome P450 dependent ent-sandaracopimardiene 7β-hydroxylase which are multifunctional oxidases also been able to hydroxylate ent-sandaracopimaradiene to form the elusive 7β-hydroxy-ent-sandaracopimaradiene in the possible secondary route towards oryzalexin D [PMID 22215681, 23795884].
